Cyclic GMP
Homo sapiens, Comparative Toxicogenomics Database, MeSH D006152

Cyclic GMP results in decreased phosphorylation of protein:
- MAP2K1, MAP2K2 (PMID 18225537)

Cyclic GMP analog results in increased activity of protein:
- MAPK8 (PMID 11051267)

Interactions in context:
- ABCC4 protein results in increased export of Cyclic GMP (PMID 16156793)
- ABCC4 protein results in increased transport of Cyclic GMP (PMID 11856762)
- daidzein inhibits the reaction [ABCC4 protein results in increased export of Cyclic GMP] (PMID 16156793)
- Dipyridamole inhibits the reaction [ABCC4 protein results in increased transport of Cyclic GMP] (PMID 11856762)
- hesperetin inhibits the reaction [ABCC4 protein results in increased export of Cyclic GMP] (PMID 16156793)
- naringenin inhibits the reaction [ABCC4 protein results in increased export of Cyclic GMP] (PMID 16156793)
- Probenecid inhibits the reaction [ABCC4 protein results in increased transport of Cyclic GMP] (PMID 11856762)
- Quercetin inhibits the reaction [ABCC4 protein results in increased export of Cyclic GMP] (PMID 16156793)
- Resveratrol inhibits the reaction [ABCC4 protein results in increased export of Cyclic GMP] (PMID 16156793)
- Silymarin inhibits the reaction [ABCC4 protein results in increased export of Cyclic GMP] (PMID 16156793)
- ALDH2 protein affects the reaction [Nitroglycerin results in decreased abundance of Cyclic GMP] (PMID 17585900)
- CCT7 protein mutant form inhibits the reaction [S-Nitrosoglutathione results in increased abundance of Cyclic GMP] (PMID 24213632)
- GUCY1A1 gene mutant form results in increased abundance of Cyclic GMP (PMID 25373139)
- [GUCY1A1 protein binds to GUCY1B1 protein] which results in increased chemical synthesis of Cyclic GMP (PMID 22171090)
- GUCY1A1 protein mutant form inhibits the reaction [3-(5'-hydroxymethyl-2'-furyl)-1-benzylindazole results in increased abundance of Cyclic GMP] (PMID 24213632)
- GUCY1A1 protein mutant form inhibits the reaction [S-Nitrosoglutathione results in increased abundance of Cyclic GMP] (PMID 24213632)
- [lipopolysaccharide, Escherichia coli O111 B4 co-treated with IL1B protein] results in increased abundance of Cyclic GMP (PMID 14762100)
- nitroaspirin inhibits the reaction [[lipopolysaccharide, Escherichia coli O111 B4 co-treated with IL1B protein] results in increased abundance of Cyclic GMP] (PMID 14762100)
- Cyclic GMP affects the reaction [NPPA protein alternative form results in decreased phosphorylation of and results in decreased activity of MAP2K1 protein] (PMID 18225537)
- Cyclic GMP affects the reaction [NPPA protein alternative form results in decreased phosphorylation of and results in decreased activity of MAP2K2 protein] (PMID 18225537)
- Cyclic AMP inhibits the reaction [PDE10A protein results in increased hydrolysis of Cyclic GMP] (PMID 10373451)
- Cyclic GMP inhibits the reaction [PDE10A protein results in increased hydrolysis of Cyclic AMP] (PMID 10373451)
- Dipyridamole inhibits the reaction [PDE10A protein results in increased hydrolysis of Cyclic GMP] (PMID 10373451)
- PDE10A protein results in increased hydrolysis of Cyclic GMP (PMID 10373451)
- 1-Methyl-3-isobutylxanthine inhibits the reaction [PDE11A protein results in increased hydrolysis of Cyclic GMP] (PMID 10725373)
- Dipyridamole inhibits the reaction [PDE11A protein results in increased hydrolysis of Cyclic GMP] (PMID 10725373)
- PDE11A protein results in increased hydrolysis of Cyclic GMP (PMID 10725373)
- zaprinast inhibits the reaction [PDE11A protein results in increased hydrolysis of Cyclic GMP] (PMID 10725373)
- PDE5A protein results in decreased abundance of Cyclic GMP (PMID 10422958)
- PDE9A protein results in increased hydrolysis of Cyclic GMP (PMID 9624146)
- zaprinast inhibits the reaction [PDE9A protein results in increased hydrolysis of Cyclic GMP] (PMID 9624146)
- STK11 protein promotes the reaction [Histamine results in increased abundance of Cyclic GMP] (PMID 21145922)
- N-(oxo-5,6-dihydrophenanthridin-2-yl)-N,N-dimethylacetamide hydrochloride inhibits the reaction [VEGFA protein results in increased abundance of Cyclic GMP] (PMID 18575783)
- VEGFA protein results in increased abundance of Cyclic GMP (PMID 18575783)

Effects on cell and tissue processes:
- Cyclic GMP affects the reaction [FAS protein results in increased apoptotic process], in Leukocytes, Cell Line (PMID 9305857)
- [Cadmium Chloride results in increased cGMP biosynthetic process] which results in increased chemical synthesis of and results in increased secretion of Cyclic GMP, in Kidney Tubules, Proximal, Epithelial Cells, Cell Line, Transformed (PMID 35122928)
- [sodium arsenite results in increased cGMP biosynthetic process] which results in increased abundance of Cyclic GMP, in Bronchi, Epithelial Cells, Cell Line, Transformed (PMID 27774770)
- tin protoporphyrin IX inhibits the reaction [[Cadmium Chloride results in increased cGMP biosynthetic process] which results in increased chemical synthesis of and results in increased secretion of Cyclic GMP], in Kidney Tubules, Proximal, Epithelial Cells, Cell Line, Transformed (PMID 35122928)
- [tricarbonylchloro(glycinato)ruthenium(II) results in increased cGMP biosynthetic process] which results in increased chemical synthesis of and results in increased secretion of Cyclic GMP, in Kidney Tubules, Proximal, Epithelial Cells, Cell Line, Transformed (PMID 35122928)
- [andrographolide results in increased cGMP metabolic process] which results in increased abundance of Cyclic GMP, in Hybrid Cells, Endothelial Cells, Cell Line (PMID 29165873)
- HC-067047 inhibits the reaction [[tanshinone affects cGMP metabolic process] which results in increased abundance of Cyclic GMP], in Human Umbilical Vein Endothelial Cells (PMID 39089414)
- [sacubitril and valsartan sodium hydrate drug combination affects cGMP metabolic process] which results in increased abundance of Cyclic GMP, in Plasma (PMID 19934029)
- [sodium arsenite affects cGMP metabolic process] which results in increased abundance of Cyclic GMP, in Hep G2 Cells (PMID 38734222)
- [tanshinone affects cGMP metabolic process] which results in increased abundance of Cyclic GMP, in Human Umbilical Vein Endothelial Cells (PMID 39089414)
- [Cyclic AMP co-treated with Cyclic GMP] results in increased glycerol transmembrane transport, in Adipose Tissue, Brown, Cells, Cultured (PMID 27247380)
- Cyclic GMP results in increased glycerol transmembrane transport, in Adipose Tissue, Brown, Cells, Cultured (PMID 27247380)
- [linsidomine results in increased nitric oxide-cGMP-mediated signaling pathway] which results in increased abundance of Cyclic GMP, in Neutrophils, Cells, Cultured (PMID 8549643)
- [1-Methyl-3-isobutylxanthine results in decreased positive regulation of cyclic-nucleotide phosphodiesterase activity] which results in increased abundance of Cyclic GMP, in Neutrophils, Cells, Cultured (PMID 21457779)
- [zaprinast results in decreased positive regulation of cyclic-nucleotide phosphodiesterase activity] which results in increased abundance of Cyclic GMP, in Neutrophils, Cells, Cultured (PMID 21457779)
- Cyclic GMP results in decreased xenobiotic transmembrane transport, in HEK293 Cells, Cell-Free System (PMID 15897250)
- [Cyclic GMP results in decreased xenobiotic transmembrane transport] which results in decreased export of Fluorodeoxyuridylate, in HEK293 Cells, Cell-Free System (PMID 15897250)
